A mathematical model (Homo sapiens)

- liver Ligand-responsive p-6Y-EGFR mutants:GRB2:GAB1 [plasma membrane]: symbol liver_species_1226015; Reactome R-HSA-1226015; UniProt P00533 EGFR; UniProt Q16543 CDC37; UniProt P07900 HSP90AA1; UniProt Q13480 GAB1; UniProt P62993 GRB2; UniProt P01133 EGF. Derived from a Reactome Complex. Here is Reactomes nested structure for this complex: (100xP00533, 16xQ16543, 16xP07900, Q13480, P62993, 4xP01133). Reactome uses a nested structure for complexes, which cannot be fully represented in SBML Level 3 Version 1 core
- hearth Ligand-responsive p-6Y-EGFR mutants:GRB2:SOS1 [plasma membrane]: symbol hearth_species_1225859; Reactome R-HSA-1225859; UniProt P00533 EGFR; UniProt Q07889 SOS1; UniProt Q16543 CDC37; UniProt P07900 HSP90AA1; UniProt P01133 EGF; UniProt P62993 GRB2. Derived from a Reactome Complex. Here is Reactomes nested structure for this complex: (100xP00533, Q07889, 16xQ16543, 16xP07900, 4xP01133, P62993). Reactome uses a nested structure for complexes, which cannot be fully represented in SBML Level 3 Version 1 core
- liver Ligand-responsive p-6Y-EGFR mutants:GRB2:SOS1 [plasma membrane]: symbol liver_species_1225859; Reactome R-HSA-1225859; UniProt P00533 EGFR; UniProt Q07889 SOS1; UniProt Q16543 CDC37; UniProt P07900 HSP90AA1; UniProt P01133 EGF; UniProt P62993 GRB2. Derived from a Reactome Complex. Here is Reactomes nested structure for this complex: (100xP00533, Q07889, 16xQ16543, 16xP07900, 4xP01133, P62993). Reactome uses a nested structure for complexes, which cannot be fully represented in SBML Level 3 Version 1 core
- hearth ATP [cytosol]: symbol hearth_species_113592; CHEBI:30616; Reactome R-ALL-113592. Derived from a Reactome SimpleEntity. This is a small compound
- liver ATP [cytosol]: symbol liver_species_113592; CHEBI:30616; Reactome R-ALL-113592. Derived from a Reactome SimpleEntity. This is a small compound
- hearth PI(3,4,5)P3 [plasma membrane]: symbol hearth_species_179838; CHEBI:57836; Reactome R-ALL-179838. Derived from a Reactome SimpleEntity. This is a small compound
- liver PI(3,4,5)P3 [plasma membrane]: symbol liver_species_179838; CHEBI:57836; Reactome R-ALL-179838. Derived from a Reactome SimpleEntity. This is a small compound
- hearth p-5Y-EGFRvIII:p-Y349,Y350-SHC1:GRB2:SOS1 [plasma membrane]: symbol hearth_species_5637704; Reactome R-HSA-5637704; UniProt P00533 EGFR; UniProt Q07889 SOS1; UniProt Q16543 CDC37; UniProt P07900 HSP90AA1; UniProt P29353 SHC1; UniProt P62993 GRB2. Derived from a Reactome Complex. Here is Reactomes nested structure for this complex: (2xP00533, Q07889, 4xQ16543, 4xP07900, P29353, P62993). Reactome uses a nested structure for complexes, which cannot be fully represented in SBML Level 3 Version 1 core
- liver p-5Y-EGFRvIII:p-Y349,Y350-SHC1:GRB2:SOS1 [plasma membrane]: symbol liver_species_5637704; Reactome R-HSA-5637704; UniProt P00533 EGFR; UniProt Q07889 SOS1; UniProt Q16543 CDC37; UniProt P07900 HSP90AA1; UniProt P29353 SHC1; UniProt P62993 GRB2. Derived from a Reactome Complex. Here is Reactomes nested structure for this complex: (2xP00533, Q07889, 4xQ16543, 4xP07900, P29353, P62993). Reactome uses a nested structure for complexes, which cannot be fully represented in SBML Level 3 Version 1 core
- hearth GTP [cytosol]: symbol hearth_species_29438; CHEBI:37565; Reactome R-ALL-29438. Derived from a Reactome SimpleEntity. This is a small compound
- liver GTP [cytosol]: symbol liver_species_29438; CHEBI:37565; Reactome R-ALL-29438. Derived from a Reactome SimpleEntity. This is a small compound
- hearth Ligand-responsive p-6Y-EGFR mutants:CBL [plasma membrane]: symbol hearth_species_1225855; Reactome R-HSA-1225855; UniProt P22681 CBL; UniProt P00533 EGFR; UniProt Q16543 CDC37; UniProt P07900 HSP90AA1; UniProt P01133 EGF. Derived from a Reactome Complex. Here is Reactomes nested structure for this complex: (2xP22681, 100xP00533, 16xQ16543, 16xP07900, 4xP01133). Reactome uses a nested structure for complexes, which cannot be fully represented in SBML Level 3 Version 1 core
- liver Ligand-responsive p-6Y-EGFR mutants:CBL [plasma membrane]: symbol liver_species_1225855; Reactome R-HSA-1225855; UniProt P22681 CBL; UniProt P00533 EGFR; UniProt Q16543 CDC37; UniProt P07900 HSP90AA1; UniProt P01133 EGF. Derived from a Reactome Complex. Here is Reactomes nested structure for this complex: (2xP22681, 100xP00533, 16xQ16543, 16xP07900, 4xP01133). Reactome uses a nested structure for complexes, which cannot be fully represented in SBML Level 3 Version 1 core
- hearth Cetuximab [extracellular region]: symbol hearth_species_1248673; Reactome R-ALL-1248673. Derived from a Reactome ProteinDrug. A drug
- liver Cetuximab [extracellular region]: symbol liver_species_1248673; Reactome R-ALL-1248673. Derived from a Reactome ProteinDrug. A drug
- hearth Non-covalent EGFR tyrosine kinase inhibitors [cytosol]: symbol hearth_species_1216523; Reactome R-ALL-1216523. Derived from a Reactome DefinedSet. This is a list of alternative entities, any of which can perform the given function
- liver Non-covalent EGFR tyrosine kinase inhibitors [cytosol]: symbol liver_species_1216523; Reactome R-ALL-1216523. Derived from a Reactome DefinedSet. This is a list of alternative entities, any of which can perform the given function
- hearth CBL [cytosol]: symbol hearth_species_112199; UniProt P22681 CBL; Reactome R-HSA-112199; Reactome R-MMU-112199; Reactome R-RNO-112199; Reactome R-CFA-112199; Reactome R-BTA-112199; Reactome R-SSC-112199; Reactome R-DRE-112199. Derived from a Reactome EntityWithAccessionedSequence. This is a protein
- liver CBL [cytosol]: symbol liver_species_112199; UniProt P22681 CBL; Reactome R-HSA-112199; Reactome R-MMU-112199; Reactome R-RNO-112199; Reactome R-CFA-112199; Reactome R-BTA-112199; Reactome R-SSC-112199; Reactome R-DRE-112199. Derived from a Reactome EntityWithAccessionedSequence. This is a protein
- hearth EGFRvIII mutant:HSP90:CDC37 [plasma membrane]: symbol hearth_species_1248004; Reactome R-HSA-1248004; UniProt P00533 EGFR; UniProt Q16543 CDC37; UniProt P07900 HSP90AA1. Derived from a Reactome Complex. Here is Reactomes nested structure for this complex: (P00533, 2xQ16543, 2xP07900). Reactome uses a nested structure for complexes, which cannot be fully represented in SBML Level 3 Version 1 core
- liver EGFRvIII mutant:HSP90:CDC37 [plasma membrane]: symbol liver_species_1248004; Reactome R-HSA-1248004; UniProt P00533 EGFR; UniProt Q16543 CDC37; UniProt P07900 HSP90AA1. Derived from a Reactome Complex. Here is Reactomes nested structure for this complex: (P00533, 2xQ16543, 2xP07900). Reactome uses a nested structure for complexes, which cannot be fully represented in SBML Level 3 Version 1 core
- hearth SHC1 [cytosol]: symbol hearth_species_74680; UniProt P29353 SHC1; Reactome R-HSA-74680; Reactome R-MMU-74680; Reactome R-RNO-74680; Reactome R-CFA-74680; Reactome R-BTA-74680; Reactome R-SSC-74680; Reactome R-DRE-74680. Derived from a Reactome EntityWithAccessionedSequence. This is a protein
- liver SHC1 [cytosol]: symbol liver_species_74680; UniProt P29353 SHC1; Reactome R-HSA-74680; Reactome R-MMU-74680; Reactome R-RNO-74680; Reactome R-CFA-74680; Reactome R-BTA-74680; Reactome R-SSC-74680; Reactome R-DRE-74680. Derived from a Reactome EntityWithAccessionedSequence. This is a protein
- hearth p21 RAS:GDP [plasma membrane]: symbol hearth_species_109796; Reactome R-HSA-109796; UniProt P01111 NRAS; UniProt P01116 KRAS; UniProt P01112 HRAS; CHEBI:58189; Reactome R-MMU-109796; Reactome R-RNO-109796; Reactome R-CFA-109796. Derived from a Reactome Complex. Here is Reactomes nested structure for this complex: (P01111, P01116, P01112, P01116, 58189). Reactome uses a nested structure for complexes, which cannot be fully represented in SBML Level 3 Version 1 core
- liver p21 RAS:GDP [plasma membrane]: symbol liver_species_109796; Reactome R-HSA-109796; UniProt P01111 NRAS; UniProt P01116 KRAS; UniProt P01112 HRAS; CHEBI:58189; Reactome R-MMU-109796; Reactome R-RNO-109796; Reactome R-CFA-109796. Derived from a Reactome Complex. Here is Reactomes nested structure for this complex: (P01111, P01116, P01112, P01116, 58189). Reactome uses a nested structure for complexes, which cannot be fully represented in SBML Level 3 Version 1 core
- hearth Active dimers of ligand-responsive EGFR mutants [plasma membrane]: symbol hearth_species_1220582; Reactome R-HSA-1220582; UniProt P00533 EGFR; UniProt Q16543 CDC37; UniProt P07900 HSP90AA1; UniProt P01133 EGF. Derived from a Reactome DefinedSet. This is a list of alternative entities, any of which can perform the given function
- liver Active dimers of ligand-responsive EGFR mutants [plasma membrane]: symbol liver_species_1220582; Reactome R-HSA-1220582; UniProt P00533 EGFR; UniProt Q16543 CDC37; UniProt P07900 HSP90AA1; UniProt P01133 EGF. Derived from a Reactome DefinedSet. This is a list of alternative entities, any of which can perform the given function
- hearth HSP90 [cytosol]: symbol hearth_species_1221657; Reactome R-HSA-1221657; UniProt P07900 HSP90AA1; Reactome R-MMU-1221657; Reactome R-RNO-1221657; Reactome R-CFA-1221657; Reactome R-BTA-1221657; Reactome R-SSC-1221657; Reactome R-DRE-1221657. Derived from a Reactome Complex. Here is Reactomes nested structure for this complex: (2xP07900). Reactome uses a nested structure for complexes, which cannot be fully represented in SBML Level 3 Version 1 core
- liver HSP90 [cytosol]: symbol liver_species_1221657; Reactome R-HSA-1221657; UniProt P07900 HSP90AA1; Reactome R-MMU-1221657; Reactome R-RNO-1221657; Reactome R-CFA-1221657; Reactome R-BTA-1221657; Reactome R-SSC-1221657; Reactome R-DRE-1221657. Derived from a Reactome Complex. Here is Reactomes nested structure for this complex: (2xP07900). Reactome uses a nested structure for complexes, which cannot be fully represented in SBML Level 3 Version 1 core
- hearth Ligand-responsive p-6Y-EGFR mutants:GRB2:GAB1:PI3K [plasma membrane]: symbol hearth_species_1226013; Reactome R-HSA-1226013; UniProt P42336 PIK3CA; UniProt P00533 EGFR; UniProt Q16543 CDC37; UniProt P07900 HSP90AA1; UniProt Q13480 GAB1; UniProt P62993 GRB2; UniProt P01133 EGF. Derived from a Reactome Complex. Here is Reactomes nested structure for this complex: (P42336, 100xP00533, 16xQ16543, 16xP07900, Q13480, P62993, 4xP01133, P27986). Reactome uses a nested structure for complexes, which cannot be fully represented in SBML Level 3 Version 1 core
- liver Ligand-responsive p-6Y-EGFR mutants:GRB2:GAB1:PI3K [plasma membrane]: symbol liver_species_1226013; Reactome R-HSA-1226013; UniProt P42336 PIK3CA; UniProt P00533 EGFR; UniProt Q16543 CDC37; UniProt P07900 HSP90AA1; UniProt Q13480 GAB1; UniProt P62993 GRB2; UniProt P01133 EGF. Derived from a Reactome Complex. Here is Reactomes nested structure for this complex: (P42336, 100xP00533, 16xQ16543, 16xP07900, Q13480, P62993, 4xP01133, P27986). Reactome uses a nested structure for complexes, which cannot be fully represented in SBML Level 3 Version 1 core
- hearth CDC37 [cytosol]: symbol hearth_species_1225828; Reactome R-HSA-1225828; UniProt Q16543 CDC37; Reactome R-MMU-1225828; Reactome R-RNO-1225828; Reactome R-CFA-1225828; Reactome R-BTA-1225828; Reactome R-SSC-1225828; Reactome R-DRE-1225828. Derived from a Reactome Complex. Here is Reactomes nested structure for this complex: (2xQ16543). Reactome uses a nested structure for complexes, which cannot be fully represented in SBML Level 3 Version 1 core
- liver CDC37 [cytosol]: symbol liver_species_1225828; Reactome R-HSA-1225828; UniProt Q16543 CDC37; Reactome R-MMU-1225828; Reactome R-RNO-1225828; Reactome R-CFA-1225828; Reactome R-BTA-1225828; Reactome R-SSC-1225828; Reactome R-DRE-1225828. Derived from a Reactome Complex. Here is Reactomes nested structure for this complex: (2xQ16543). Reactome uses a nested structure for complexes, which cannot be fully represented in SBML Level 3 Version 1 core
- hearth EGF-like ligands:EGFR Dimer:Covalent EGFR TKIs [plasma membrane]: symbol hearth_species_1225979; Reactome R-HSA-1225979; UniProt P15514 AREG; UniProt P01135 TGFA; UniProt P01133 EGF; UniProt O14944 EREG; UniProt P00533 EGFR; UniProt Q99075 HBEGF; UniProt P35070 BTC. Derived from a Reactome Complex. Here is Reactomes nested structure for this complex: (5667, 5675, 2xP15514, 2xP01135, 2xP01133, 5686, 9176, 2xO14944, 2xP00533, 7644, 2xQ99075, 2xP35070, 2xQ6UW88). Reactome uses a nested structure for complexes, which cannot be fully represented in SBML Level 3 Version 1 core
- liver EGF-like ligands:EGFR Dimer:Covalent EGFR TKIs [plasma membrane]: symbol liver_species_1225979; Reactome R-HSA-1225979; UniProt P15514 AREG; UniProt P01135 TGFA; UniProt P01133 EGF; UniProt O14944 EREG; UniProt P00533 EGFR; UniProt Q99075 HBEGF; UniProt P35070 BTC. Derived from a Reactome Complex. Here is Reactomes nested structure for this complex: (5667, 5675, 2xP15514, 2xP01135, 2xP01133, 5686, 9176, 2xO14944, 2xP00533, 7644, 2xQ99075, 2xP35070, 2xQ6UW88). Reactome uses a nested structure for complexes, which cannot be fully represented in SBML Level 3 Version 1 core
- hearth EGFRvIII mutant dimer [plasma membrane]: symbol hearth_species_1248010; Reactome R-HSA-1248010; UniProt P00533 EGFR; UniProt Q16543 CDC37; UniProt P07900 HSP90AA1. Derived from a Reactome Complex. Here is Reactomes nested structure for this complex: (2xP00533, 4xQ16543, 4xP07900). Reactome uses a nested structure for complexes, which cannot be fully represented in SBML Level 3 Version 1 core
- liver EGFRvIII mutant dimer [plasma membrane]: symbol liver_species_1248010; Reactome R-HSA-1248010; UniProt P00533 EGFR; UniProt Q16543 CDC37; UniProt P07900 HSP90AA1. Derived from a Reactome Complex. Here is Reactomes nested structure for this complex: (2xP00533, 4xQ16543, 4xP07900). Reactome uses a nested structure for complexes, which cannot be fully represented in SBML Level 3 Version 1 core
- hearth GRB2-1:SOS1 [cytosol]: symbol hearth_species_109797; Reactome R-HSA-109797; UniProt Q07889 SOS1; UniProt P62993 GRB2; Reactome R-MMU-109797; Reactome R-RNO-109797; Reactome R-CFA-109797; Reactome R-BTA-109797; Reactome R-SSC-109797. Derived from a Reactome Complex. Here is Reactomes nested structure for this complex: (Q07889, P62993). Reactome uses a nested structure for complexes, which cannot be fully represented in SBML Level 3 Version 1 core
- liver GRB2-1:SOS1 [cytosol]: symbol liver_species_109797; Reactome R-HSA-109797; UniProt Q07889 SOS1; UniProt P62993 GRB2; Reactome R-MMU-109797; Reactome R-RNO-109797; Reactome R-CFA-109797; Reactome R-BTA-109797; Reactome R-SSC-109797. Derived from a Reactome Complex. Here is Reactomes nested structure for this complex: (Q07889, P62993). Reactome uses a nested structure for complexes, which cannot be fully represented in SBML Level 3 Version 1 core
- hearth EGFR [plasma membrane]: symbol hearth_species_179837; UniProt P00533 EGFR; Reactome R-HSA-179837; Reactome R-MMU-179837; Reactome R-RNO-179837; Reactome R-CFA-179837; Reactome R-BTA-179837; Reactome R-SSC-179837; Reactome R-DRE-179837. Derived from a Reactome EntityWithAccessionedSequence. This is a protein
- liver EGFR [plasma membrane]: symbol liver_species_179837; UniProt P00533 EGFR; Reactome R-HSA-179837; Reactome R-MMU-179837; Reactome R-RNO-179837; Reactome R-CFA-179837; Reactome R-BTA-179837; Reactome R-SSC-179837; Reactome R-DRE-179837. Derived from a Reactome EntityWithAccessionedSequence. This is a protein
- hearth Ligand responsive p-6Y-EGFR mutants:p-Y349,350-SHC1:GRB2:SOS1 [plasma membrane]: symbol hearth_species_1225856; Reactome R-HSA-1225856; UniProt P00533 EGFR; UniProt Q07889 SOS1; UniProt Q16543 CDC37; UniProt P07900 HSP90AA1; UniProt P01133 EGF; UniProt P29353 SHC1; UniProt P62993 GRB2. Derived from a Reactome Complex. Here is Reactomes nested structure for this complex: (100xP00533, Q07889, 16xQ16543, 16xP07900, 4xP01133, P29353, P62993). Reactome uses a nested structure for complexes, which cannot be fully represented in SBML Level 3 Version 1 core
- liver Ligand responsive p-6Y-EGFR mutants:p-Y349,350-SHC1:GRB2:SOS1 [plasma membrane]: symbol liver_species_1225856; Reactome R-HSA-1225856; UniProt P00533 EGFR; UniProt Q07889 SOS1; UniProt Q16543 CDC37; UniProt P07900 HSP90AA1; UniProt P01133 EGF; UniProt P29353 SHC1; UniProt P62993 GRB2. Derived from a Reactome Complex. Here is Reactomes nested structure for this complex: (100xP00533, Q07889, 16xQ16543, 16xP07900, 4xP01133, P29353, P62993). Reactome uses a nested structure for complexes, which cannot be fully represented in SBML Level 3 Version 1 core
- hearth EGFRvIII [plasma membrane]: symbol hearth_species_1214162; UniProt P00533 EGFR; Reactome R-HSA-1214162. Derived from a Reactome EntityWithAccessionedSequence. This is a protein EGFR V30_R297delinsG mutant of EGFR, commonly known as EGFRvIII, is found in ~25% high-grade glioblastomas and can also be found in squamous cell carcinoma of the lung. EGFRvIII lacks the ligand biding domain and is constitutively active.
- liver EGFRvIII [plasma membrane]: symbol liver_species_1214162; UniProt P00533 EGFR; Reactome R-HSA-1214162. Derived from a Reactome EntityWithAccessionedSequence. This is a protein EGFR V30_R297delinsG mutant of EGFR, commonly known as EGFRvIII, is found in ~25% high-grade glioblastomas and can also be found in squamous cell carcinoma of the lung. EGFRvIII lacks the ligand biding domain and is constitutively active.
- hearth p-5Y-EGFRvIII:GRB2:GAB1 [plasma membrane]: symbol hearth_species_5637694; Reactome R-HSA-5637694; UniProt P00533 EGFR; UniProt Q16543 CDC37; UniProt P07900 HSP90AA1; UniProt Q13480 GAB1; UniProt P62993 GRB2. Derived from a Reactome Complex. Here is Reactomes nested structure for this complex: (2xP00533, 4xQ16543, 4xP07900, Q13480, P62993). Reactome uses a nested structure for complexes, which cannot be fully represented in SBML Level 3 Version 1 core
- liver p-5Y-EGFRvIII:GRB2:GAB1 [plasma membrane]: symbol liver_species_5637694; Reactome R-HSA-5637694; UniProt P00533 EGFR; UniProt Q16543 CDC37; UniProt P07900 HSP90AA1; UniProt Q13480 GAB1; UniProt P62993 GRB2. Derived from a Reactome Complex. Here is Reactomes nested structure for this complex: (2xP00533, 4xQ16543, 4xP07900, Q13480, P62993). Reactome uses a nested structure for complexes, which cannot be fully represented in SBML Level 3 Version 1 core
- hearth Ligand-responsive EGFR mutants [plasma membrane]: symbol hearth_species_1182966; Reactome R-HSA-1182966; UniProt P00533 EGFR. Derived from a Reactome DefinedSet. This is a list of alternative entities, any of which can perform the given function
- liver Ligand-responsive EGFR mutants [plasma membrane]: symbol liver_species_1182966; Reactome R-HSA-1182966; UniProt P00533 EGFR. Derived from a Reactome DefinedSet. This is a list of alternative entities, any of which can perform the given function
- hearth EGFR:Cetuximab [plasma membrane]: symbol hearth_species_1248675; Reactome R-HSA-1248675; UniProt P00533 EGFR. Derived from a Reactome Complex. Here is Reactomes nested structure for this complex: (P00533, 6882). Reactome uses a nested structure for complexes, which cannot be fully represented in SBML Level 3 Version 1 core
- liver EGFR:Cetuximab [plasma membrane]: symbol liver_species_1248675; Reactome R-HSA-1248675; UniProt P00533 EGFR. Derived from a Reactome Complex. Here is Reactomes nested structure for this complex: (P00533, 6882). Reactome uses a nested structure for complexes, which cannot be fully represented in SBML Level 3 Version 1 core
- hearth p-5Y-EGFRvIII:p-Y771,Y783,Y1254-PLCG1 [plasma membrane]: symbol hearth_species_5637706; Reactome R-HSA-5637706; UniProt P00533 EGFR; UniProt P19174 PLCG1; UniProt Q16543 CDC37; UniProt P07900 HSP90AA1. Derived from a Reactome Complex. Here is Reactomes nested structure for this complex: (2xP00533, P19174, 4xQ16543, 4xP07900). Reactome uses a nested structure for complexes, which cannot be fully represented in SBML Level 3 Version 1 core
- liver p-5Y-EGFRvIII:p-Y771,Y783,Y1254-PLCG1 [plasma membrane]: symbol liver_species_5637706; Reactome R-HSA-5637706; UniProt P00533 EGFR; UniProt P19174 PLCG1; UniProt Q16543 CDC37; UniProt P07900 HSP90AA1. Derived from a Reactome Complex. Here is Reactomes nested structure for this complex: (2xP00533, P19174, 4xQ16543, 4xP07900). Reactome uses a nested structure for complexes, which cannot be fully represented in SBML Level 3 Version 1 core

Reactions
1. hearth Phosphorylation of CBL by ligand-responsive p-6Y-EGFR mutants: 2 hearth ATP [cytosol] + hearth Ligand-responsive p-6Y-EGFR mutants:CBL [plasma membrane] => 2 hearth ADP [cytosol] + hearth Ligand-responsive p-6Y-EGFR mutants:p-Y371-CBL [plasma membrane]
   catalyst: hearth Ligand-responsive p-6Y-EGFR mutants:CBL [plasma membrane]
   EGFR L858R mutant was shown to directly phosphorylate CBL on tyrosine residue Y371. Other EGFR cancer mutants with phosphorylation of tyrosine Y1069 (i.e. Y1045 in the mature protein) are assumed to bind and phosphorylate CBL in a manner similar to the wild-type EGFR.
2. liver Phosphorylation of CBL by ligand-responsive p-6Y-EGFR mutants: 2 liver ATP [cytosol] + liver Ligand-responsive p-6Y-EGFR mutants:CBL [plasma membrane] => 2 liver ADP [cytosol] + liver Ligand-responsive p-6Y-EGFR mutants:p-Y371-CBL [plasma membrane]
   catalyst: liver Ligand-responsive p-6Y-EGFR mutants:CBL [plasma membrane]
   EGFR L858R mutant was shown to directly phosphorylate CBL on tyrosine residue Y371. Other EGFR cancer mutants with phosphorylation of tyrosine Y1069 (i.e. Y1045 in the mature protein) are assumed to bind and phosphorylate CBL in a manner similar to the wild-type EGFR.
3. hearth Binding of GRB2:SOS1 complex to phosphorylated ligand-responsive EGFR mutants: hearth GRB2-1:SOS1 [cytosol] + hearth Ligand-responsive p-6Y-EGFR mutant dimers [plasma membrane] => hearth Ligand-responsive p-6Y-EGFR mutants:GRB2:SOS1 [plasma membrane]
   Direct binding of GRB2:SOS1 complex to phosphorylated homodimers of EGFR cancer mutants has not been tested. GRB2 binds to phosphorylated tyrosine residues Y1068 and Y1086 (corresponding to Y1092 and Y1110, respectively, when counting from the first amino acid of the EGFR precursor, prior to cleavage of the 24-amino acid signal peptide at the N-terminus). Phosphorylation of Y1068 (i.e. Y1092) has been directly demonstrated in the following EGFR cancer mutants: EGFR L858R mutant (Sordella et al. 2004, Lynch et al. 2004, Greulich et al. 2005, Yang et al. 2006, Choi et al. 2007); EGFR G719S mutant (Greulich et al. 2005, Choi et al. 2007); EGFR L747_P753insS mutant (Sordella et al. 2004, Lynch et al. 2004, Choi et al. 2007); EGFR L747_A750delinsP (Greulich et al. 2005); EGFR L747_S752del mutan
4. liver Binding of GRB2:SOS1 complex to phosphorylated ligand-responsive EGFR mutants: liver GRB2-1:SOS1 [cytosol] + liver Ligand-responsive p-6Y-EGFR mutant dimers [plasma membrane] => liver Ligand-responsive p-6Y-EGFR mutants:GRB2:SOS1 [plasma membrane]
   Direct binding of GRB2:SOS1 complex to phosphorylated homodimers of EGFR cancer mutants has not been tested. GRB2 binds to phosphorylated tyrosine residues Y1068 and Y1086 (corresponding to Y1092 and Y1110, respectively, when counting from the first amino acid of the EGFR precursor, prior to cleavage of the 24-amino acid signal peptide at the N-terminus). Phosphorylation of Y1068 (i.e. Y1092) has been directly demonstrated in the following EGFR cancer mutants: EGFR L858R mutant (Sordella et al. 2004, Lynch et al. 2004, Greulich et al. 2005, Yang et al. 2006, Choi et al. 2007); EGFR G719S mutant (Greulich et al. 2005, Choi et al. 2007); EGFR L747_P753insS mutant (Sordella et al. 2004, Lynch et al. 2004, Choi et al. 2007); EGFR L747_A750delinsP (Greulich et al. 2005); EGFR L747_S752del mutan
5. hearth EGFRvIII cancer variant does not bind EGF ligand: hearth EGF [extracellular region] + hearth EGFRvIII mutant:HSP90:CDC37 [plasma membrane] => (nothing)
   EGFRvIII mutant lacks the ligand binding domain and is therefore unable to bind EGFR ligands (Fernandes et al. 2001).
6. liver EGFRvIII cancer variant does not bind EGF ligand: liver EGF [extracellular region] + liver EGFRvIII mutant:HSP90:CDC37 [plasma membrane] => (nothing)
   EGFRvIII mutant lacks the ligand binding domain and is therefore unable to bind EGFR ligands (Fernandes et al. 2001).
7. hearth Inactivation of over-expressed wild type EGFR by Cetuximab recombinant antibody: hearth EGFR [plasma membrane] + hearth Cetuximab [extracellular region] => hearth EGFR:Cetuximab [plasma membrane]
   Cetuximab binds to the extracellular domain of EGFR and blocks ligand binding, leading to receptor inactivation, internalization and degradation. Cetuximab is approved for combination therapy and monotherapy of metastatic colorectal cancer and advanced squamous cell carcinoma of head and neck in patients whose tumors over-express wild-type EGFR protein, usually due to amplification of EGFR gene.
8. liver Inactivation of over-expressed wild type EGFR by Cetuximab recombinant antibody: liver EGFR [plasma membrane] + liver Cetuximab [extracellular region] => liver EGFR:Cetuximab [plasma membrane]
   Cetuximab binds to the extracellular domain of EGFR and blocks ligand binding, leading to receptor inactivation, internalization and degradation. Cetuximab is approved for combination therapy and monotherapy of metastatic colorectal cancer and advanced squamous cell carcinoma of head and neck in patients whose tumors over-express wild-type EGFR protein, usually due to amplification of EGFR gene.
9. hearth Binding of CBL to ligand-responsive p-6Y-EGFR mutants: 2 hearth CBL [cytosol] + hearth Ligand-responsive p-6Y-EGFR mutant dimers [plasma membrane] => hearth Ligand-responsive p-6Y-EGFR mutants:CBL [plasma membrane]
   CBL binds to phosphorylated tyrosine Y1069 (i.e. Y1045 in the mature protein) residue of EGFR cancer mutants. Phosphorylation of Y1045 (corresponding to Y1069 when counting from the first amino acid of the EGFR precursor, prior to cleavage of the 24-amino acid signal peptide at the N-terminus) has been directly demonstrated in the following EGFR cancer mutants: EGFR L858R mutant (Greulich et al. 2005, Choi et al. 2007); EGFR G719S mutant (Sordella et al. 2004, Greulich et al. 1005, Choi et al. 2007); EGFR L747_P753delinsS mutant (Sordella et al. 2004, Choi et al. 2007); EGFR L747_A750delinsP mutant (Greulich et al. 2005); EGFR L861Q mutant (Choi et al. 2007); EGFR A289V mutant (Lee et al. 2006); EGFR G598V mutant (Lee et al. 2006); EGFR R108K mutant (Lee et al. 2006); EGFR D770_N771insNPG

This is prova (SBML model, repository LucaSforza/sbml2sim).

Organism: Homo sapiens (part 2 of 4)